# PBAF complex (Polybromo- and BAF containing complex)

Organism: Homo sapiens
Source: CORUM
Cell line: T47D cells
Purification: affinity chromatography technology; anti bait coimmunoprecipitation
Reference: PMID 11780067

The chromatin-remodeling complex PBAF facilitates gene activation by assisting transcription machinery to gain access to targets on the chromosome. Two other subunits of the complex were found in the analysis, which have not been further characterized: BAF110 and BAF240.

Subunits (9):
- SMARCC1 (SWI/SNF related BAF chromatin remodeling complex subunit C1): SWI/SNF complex subunit SMARCC1
- ACTL6A (actin like 6A): Actin-like protein 6A
- PBRM1 (polybromo 1): Protein polybromo-1
- SMARCB1 (SWI/SNF related BAF chromatin remodeling complex subunit B1): SWI/SNF-related matrix-associated actin-dependent regulator of chromatin subfamily B member 1
- SMARCA4 (SWI/SNF related BAF chromatin remodeling complex subunit ATPase 4): Transcription activator BRG1
- SMARCD1 (SWI/SNF related BAF chromatin remodeling complex subunit D1): SWI/SNF-related matrix-associated actin-dependent regulator of chromatin subfamily D member 1
- SMARCE1 (SWI/SNF related BAF chromatin remodeling complex subunit E1): SWI/SNF-related matrix-associated actin-dependent regulator of chromatin subfamily E member 1
- SMARCC2 (SWI/SNF related BAF chromatin remodeling complex subunit C2): SWI/SNF complex subunit SMARCC2
- ARID2 (AT-rich interaction domain 2): AT-rich interactive domain-containing protein 2

Synonyms: SWI/SNF-B complex
Functions: DNA binding; chromosome; DNA topological change; hormone-mediated signaling pathway; signaling; positive regulation of DNA-templated transcription; chromosome organization
